branched-chain amino acid transport system ATP-binding protein
KEGG ortholog K01996
Symbol: livF

## Pathways
- ABC transporters (map02010)
- Quorum sensing (map02024)

## Functional classification
- KEGG Orthology (KO) > Brite Hierarchies > Protein families: signaling and cellular processes > Transporters
- Transporters > ABC transporters, prokaryotic type > Phosphate and amino acid transporters > Branched-chain amino acid transporter

## Genes in model organisms
- Escherichia coli K-12 MG1655: livF
- Pseudomonas aeruginosa PAO1: braG, PA4909

## Cross-references
- COG: COG0410
- TC: 3.A.1.4

## References
- Hoshino T and Kose K. Cloning, nucleotide sequences, and identification of products of the Pseudomonas aeruginosa PAO bra genes, which encode the high-affinity branched-chain amino acid transport system. J Bacteriol 172:5531-9 (1990) PMID:2120183
- Matsubara K et al. Nucleotide sequences and characterization of liv genes encoding components of the high-affinity branched-chain amino acid transport system in Salmonella typhimurium. J Biochem (Tokyo) 112:93-101 (1992) PMID:1429514
- Adams MD et al. Nucleotide sequence and genetic characterization reveal six essential genes for the LIV-I and LS transport systems of Escherichia coli. J Biol Chem 265:11436-43 (1990) PMID:2195019
